Reaction: Se-methyl-L-selenocysteine + (5-L-Glutamyl)-peptide = Peptide + gamma-Glutamyl-Se-methylselenocysteine
Mass and charge balanced.
Compounds:
- Se-methyl-L-selenocysteine (MNXM2429; chebi:58531), C4H9NO2Se, charge 0, SMILES C[Se]C[C@H]([NH3+])C(=O)[O-]
- (5-L-Glutamyl)-peptide (MNXM741391; keggC:C03193), C9H13N3O6*2, charge 0, SMILES [*][C@H](NC(=O)[C@H]([*])NC(=O)CC[C@H](N)C(=O)O)C(=O)O
- Peptide (MNXM729064; keggC:C00012), C4H6N2O3*2, charge 0, SMILES [*]C(N)C(=O)NC([*])C(=O)O
- gamma-Glutamyl-Se-methylselenocysteine (MNXM737599; keggC:C05695), C9H16N2O5Se, charge 0, SMILES C[Se]CC(NC(=O)CC[C@H](N)C(=O)O)C(=O)O

The same reaction in each source database:
- KEGG: (5-L-Glutamyl)-peptide + Se-Methyl-L-selenocysteine <=> Peptide + gamma-Glutamyl-Se-methylselenocysteine

Names: (5-L-glutamyl)-peptide:Se-methylselenocysteine 5-glutamyltransferase; gamma-glutamyltransferase
EC numbers: 2.3.2.2 (gamma-glutamyltransferase)
Source identifiers: KEGG R04935
MetaNetX MNXR149040
